Text mining of the figure suggests these Homo sapiens genes: SARDH, SRL, NR1I2, BCLAF1, SGSM3, BAX

Caption: The overall workflow of this study. A DL model (3DU-net) was built, trained, and validated to segment the tumor region from the raw three-dimensional DCE-MRI image. After the 3DU-net were well-trained, DL-based radiomic (DLR) features were extracted from the last hidden layer in the encoding phase of the model. Gradient-based saliency maps were generated to show the importance of each input pixel to the 3DU-net of making its segmentation decision. A: Single-radiogenomic stage. In this stage, we first focus on the paired data (top panel of A). Three-level gene expression features (197 breast cancer risk gene expressions, 182 KEGG pathway activities, and 6 well-established breast cancer gene signatures) are generated. Then, lasso models are built to predict each DLR feature and semi-auto radiomic (SAR) feature using these three-level gene expression features. After the predictive lasso models are well-trained and validated, we turn to the unpaired data (bottom panel of A). We generate the same three-level gene expression features using the unpaired data, then we apply the well-trained lasso models to get the predicted DLR and SAR features. In this way, we could generate the DLR and SAR features for the 1002 patients without medical images. Then, we performed survival analysis on the predicted DLR and SAR features. The significant ones are the identified prognostic radiogenomic biomarkers. Mediation analysis is then performed on these identified radiogenomic biomarkers to check the potential biological mechanisms of them. B: Multi-radiogenomic stage. In this stage, similar procedures of the single-radiogenomic stage are performed. We first focus on the paired data (top panel of B). We perform Bayesian tensor factorization (BTF) on the multi-genomic data tensor to extract 17 BTF features. We also run gene set enrichment analysis (GSEA) to identify the key biological pathway of each BTF feature. These key pathways could explain the key functions of the identified multi-genomic BTF features. Then we train lasso models to utilize these 17 BTF features for predicting the DLR and SAR features. After the lasso models are well-trained and well-validated, we turn to the unpaired data (bottom panel of B). We obtain the BTF features using the multi-genomic data, then we apply the well-trained lasso models in the previous step to get the predicted DLR and SAR features. In this way, we could get the DLR and SAR features for the 701 patients without medical images. Then, we perform survival analysis on the predicted DLR and SAR features. The significant ones are the identified radiogenomic biomarkers. Mediation analysis is then performed on each of these identified radiogenomic biomarkers to check the potential biological mechanisms of them.
Paper: A novel integrative computational framework for breast cancer radiogenomic biomarker discovery. Qian Liu, et al. Comput Struct Biotechnol J. 2022;20:2484-2494. PMC9136270, F1
Pathway figure: Novel integrative computational framework for breast cancer radiogenomic biomarker discovery
